Compound: Droserone
KEGG compound C10335

## Properties
* Formula: C11H8O4
* Exact mass: 204.0423
* Mol weight: 204.18

## Classification
* Phytochemical compounds > Others > Naphthoquinones > alpha-Naphthoquinones

## Cross-references
* CAS: 478-40-0
* PubChem: 12521
* KNApSAcK: C00002818
* NIKKAJI: J61.260J
